Organism: Aeromonas hydrophila subsp. hydrophila (strain ATCC 7966 / DSM 30187 / BCRC 13018 / CCUG 14551 / JCM 1027 / KCTC 2358 / NCIMB 9240 / NCTC 8049)

Member: tRNA (guanine-N(7)-)-methyltransferase, gene trmB (AHA_3482), UniProt A0KNV5, EC 2.1.1.33
  guanosine(46) in tRNA + S-adenosyl-L-methionine = N(7)-methylguanosine(46) in tRNA + S-adenosyl-L-homocysteine [RHEA:42708]
  Function: Catalyzes the formation of N(7)-methylguanine at position 46 (m7G46) in tRNA.
  Evidence for the pathway: by sequence model

Pathway: N(7)-methylguanine-tRNA biosynthesis (trna modification) in Aeromonas hydrophila subsp. hydrophila (strain ATCC 7966 / DSM 30187 / BCRC 13018 / CCUG 14551 / JCM 1027 / KCTC 2358 / NCIMB 9240 / NCTC 8049).
